Text mining of the figure suggests these Homo sapiens genes: CBX3, G6PD, MIR613, STAT3, MIR4286, INPP4A

Caption: miRNAs play an essential role in regulating STAT3. Tumor promoter miRNAs promote the STAT3 signaling pathway, while tumor suppressor miRNAs inhibit STAT3 signaling pathways. STAT3, signal transducer and activator of transcription 3; miRNA or miR, microRNA; CBX3, chromobox 3; JAK, Janus kinase; INPP4A, inositol polyphosphate 4-phosphatase type I; G6PD, glucose-6-phosphate dehydrogenase; p-, phosphorylated.
Paper: Molecular mechanism, regulation, and therapeutic targeting of the STAT3 signaling pathway in esophageal cancer (Review). Rui-Jie Ma, et al. Int J Oncol. 2022 Sep;61(3):105. PMC9339493, F4
Pathway figure: Molecular mechanism, regulation, and therapeutic targeting of the STAT3 signaling pathway in esophageal cancer (Review)
